# KIF6
Organism: Homo sapiens
Identifier: Q6ZMV9
Protein name: Kinesin-like protein KIF6

Regulation collected from pathway and interaction resources:
- AR (Androgen receptor) regulates transcription of KIF6 [HTRIdb; PMID 20610535]
- Binding partners, no direction known: APPBP2 [HPRD, IntAct, SPIKE; PMID 16189514, 19060904]

Intercellular roles and location: intracellular